ECE1: innate immunity interactions
Curated in InnateDB. Organism: Homo sapiens.

- ECE1 cleaves EDN1 (protein cleavage; EDN1 as enzyme, ECE1 as enzyme). protease assay, PMID 10620363